Organism: Desulforapulum autotrophicum (strain ATCC 43914 / DSM 3382 / VKM B-1955 / HRM2) (Desulfobacterium autotrophicum)

Member: Glucose-6-phosphate isomerase, gene pgi (HRM2_31600), UniProt C0QL01, EC 5.3.1.9
  alpha-D-glucose 6-phosphate = beta-D-fructose 6-phosphate [RHEA:11816]
  Location: Cytoplasm
  Evidence for the pathway: by sequence model

Pathway: gluconeogenesis (carbohydrate biosynthesis) in Desulforapulum autotrophicum (strain ATCC 43914 / DSM 3382 / VKM B-1955 / HRM2) (Desulfobacterium autotrophicum).
